Organism: Homo sapiens
EC: 4.6.1.1
Location: Cell membrane; Cytoplasm; Cytoplasm; perinuclear region; Peripheral membrane protein; Cytoplasmic side; cytoskeleton
General function: Involved in phosphorus-oxygen lyase activity
Specific function: Soluble adenylyl cyclase that has a critical role in mammalian spermatogenesis. Produces the cAMP which mediates in part the cAMP-responsive nuclear factors indispensable for maturation of sperm in the epididymis. Induces capacitation, the maturational process that sperm undergo prior to fertilization. May be the bicarbonate sensor. Involved in ciliary beat regulation.
Domains: Guanylate_cyc (PF00211)

## Reactions
reaction R00089 (experimental data)
reaction R00434 (experimental data)

## Pathways
Adenine phosphoribosyltransferase deficiency (APRT) (SMP00535); Adenosine Deaminase Deficiency (SMP00144); Adenylosuccinate Lyase Deficiency (SMP00167); AICA-Ribosiduria (SMP00168); Azathioprine Action Pathway (SMP00427); Circadian entrainment (map04713); Gout or Kelley-Seegmiller Syndrome (SMP00365); Lesch-Nyhan Syndrome (LNS) (SMP00364); Mercaptopurine Action Pathway (SMP00428); Mitochondrial DNA depletion syndrome (SMP00536); Molybdenum Cofactor Deficiency (SMP00203); Myoadenylate deaminase deficiency (SMP00537); Purine metabolism (map00230); Purine metabolism (map00230); Purine Nucleoside Phosphorylase Deficiency (SMP00210); Thioguanine Action Pathway (SMP00430); Xanthine Dehydrogenase Deficiency (Xanthinuria) (SMP00220); Xanthinuria type I (SMP00512); Xanthinuria type II (SMP00513)

## Associated metabolites
Hydrogen carbonate; Calcium; Cyclic AMP; Magnesium; Manganese; Adenosine triphosphate; Pyrophosphate; Guanosine triphosphate; Cyclic GMP

## Gene Ontology
Biological process: spermatogenesis; intracellular signal transduction; positive regulation of apoptotic process
Cellular component: cytosol; plasma membrane; axon; dendrite; perinuclear region of cytoplasm; neuronal cell body; apical part of cell; basal part of cell; cytoskeleton; growth cone
Function: ion binding; cation binding; metal ion binding; binding; catalytic activity; magnesium ion binding; lyase activity; cyclase activity; adenylate cyclase activity; phosphorus-oxygen lyase activity
Molecular function: magnesium ion binding; ATP binding; adenylate cyclase activity; manganese ion binding
Process: metabolic process; nitrogen compound metabolic process; cellular nitrogen compound metabolic process; nucleobase, nucleoside, nucleotide and nucleic acid metabolic process; nucleobase, nucleoside and nucleotide metabolic process; nucleoside phosphate metabolic process; nucleotide metabolic process; purine nucleotide metabolic process; purine nucleotide biosynthetic process; intracellular signaling pathway; signaling; signaling pathway; nucleoside monophosphate metabolic process; nucleoside monophosphate biosynthetic process; cyclic nucleotide biosynthetic process; camp biosynthetic process; reproductive process; multicellular organismal reproductive process; gamete generation; male gamete generation; spermatogenesis

## References
PMID 15489334, PMID 16710414, PMID 17924679, PMID 11423534, PMID 11932268, PMID 12609998, PMID 12475901, PMID 15659711, PMID 17591988

Protein: Adenylate cyclase type 10 (gene ADCY10, UniProt Q96PN6, HMDBP04127, locus 1q24); also called AH-related protein, Adenylate cyclase homolog, Germ cell soluble adenylyl cyclase, Testicular soluble adenylyl cyclase, hsAC, sAC